MNXR165071: ferric-chelate reductase [NAD(P)H]

Reaction: 2 a siderophore-bound Fe(II) (MNXM147434) + NADP(+) (MNXM5) = 2 a reduced cytochrome cL (MNXM726780) + NADPH (MNXM738702)
Not balanced or not checked.
Compounds:
- a siderophore-bound Fe(II) (MNXM147434; metacycM:Fe2-siderophores), H3Fe*, charge 1, SMILES [H][*]([H])([H])[Fe+]
- NADP(+) (MNXM5; chebi:58349), C21H25N7O17P3, charge -3, SMILES NC(=O)C1=CC=C[N+]([C@@H]2O[C@H](COP(=O)([O-])OP(=O)([O-])OC[C@H]3O[C@@H](N4C=NC5=C4N=CN=C5N)[C@H](OP(=O)([O-])[O-])[C@@H]3O)[C@@H](O)[C@H]2O)=C1
- a reduced cytochrome cL (MNXM726780; metacycM:Cytochromes-CL-Red), H3Fe*, charge 2, SMILES [H][*]([H])([H])[Fe+2]
- NADPH (MNXM738702; chebi:57783), C21H26N7O17P3, charge -4, SMILES NC(=O)C1=CN([C@@H]2O[C@H](COP(=O)([O-])OP(=O)([O-])OC[C@H]3O[C@@H](N4C=NC5=C4N=CN=C5N)[C@H](OP(=O)([O-])[O-])[C@@H]3O)[C@@H](O)[C@H]2O)C=CC1
EC numbers: 1.16.1.10 (ferric-chelate reductase [NAD(P)H])

The same reaction in each source database:
- MetaCyc RXN-20767: 2 a siderophore-bound Fe(II) + NADP+ + H+ <= 2 a siderophore-bound Fe(III) + NADPH
